Reaction: ATP + Protein histidine <-> ADP + Protein N-phosphohistidine (SABIO-RK)
KEGG Reaction: R02625
MetaNetX Reaction: MNXR172198

Anaeromyxobacter sp.: histidine kinase (EC 2.7.13.3).
  Protein histidine + ATP => Protein N-phosphohistidine + ADP; rate law Michaelis-Menten; recombinant; pH 8, 20 °C; concentration(Protein histidine) 1e-05 M, kcat/Km(ATP) 300 M^-1 s^-1, Km(ATP) 4.77e-05 ± 1.4e-06 M, concentration(ATP) 0 to 0.001 M, concentration(Mg2+) 0.005 M, kcat 0.01667 s^-1, Vmax 1.667e-07 ± 5e-09 M s^-1
  Protein histidine + ATP => Protein N-phosphohistidine + ADP; rate law Michaelis-Menten; recombinant; pH 8, 20 °C; kcat/Km(ATP) 233 M^-1 s^-1, kcat 0.02167 s^-1, concentration(Protein histidine) 1e-05 M, concentration(ATP) 5e-06 to 0.001 M, Km(ATP) 9.32e-05 ± 9.5e-06 M, concentration(Mn2+) 0.005 M, Vmax 2.183e-07 ± 5e-09 M s^-1
  ATP + Protein histidine => ADP + Protein N-phosphohistidine; rate law Michaelis-Menten; recombinant; pH 8, 20 °C; kcat/Km(ATP) 30 M^-1 s^-1, Vmax 1.15e-07 ± 1.333e-08 M s^-1, kcat 0.01167 s^-1, Km(ATP) 0.0004039 ± 0.0001054 M, concentration(Ca2+) 0.005 M, concentration(Protein histidine) 1e-05 M, concentration(ATP) 5e-06 to 0.001 M
Anaeromyxobacter sp.: histidine kinase (EC 2.7.13.3), gchK (A7HD43). Source: Kinetic Analysis of a Globin-Coupled Histidine Kinase, AfGcHK: Effects of the Heme Iron Complex, Response Regulator, and Metal Cations on Autophosphorylation Activity (PMID 26212354).
  Protein histidine + ATP => ADP + Protein N-phosphohistidine + Protein N-phosphohistidine; cofactor Mg2+; rate law Michaelis-Menten; recombinant; pH 8, 20 °C; kcat/Km(ATP) 1000 M^-1 s^-1, Km(ATP) 1.89e-05 ± 2.3e-06 M, concentration(Protein histidine) 1e-05 M, concentration(ATP) 0 to 0.001 M, kcat 0.01833 s^-1, Vmax 1.8e-07 ± 5e-09 M s^-1, concentration(Mg2+) 0.005 M
  Protein histidine + ATP => Protein N-phosphohistidine + Protein N-phosphohistidine + ADP; cofactor Mg2+; rate law Michaelis-Menten; recombinant; pH 8, 20 °C; concentration(ATP) 0 to 0.001 M, concentration(Protein histidine) 1e-05 M, Km(ATP) 3.54e-05 ± 9.7e-06 M, kcat/Km(ATP) 600 M^-1 s^-1, concentration(Mg2+) 0.005 M, kcat 0.02 s^-1, Vmax 1.967e-07 ± 1e-08 M s^-1
  ATP + Protein histidine => Protein N-phosphohistidine + Protein N-phosphohistidine + ADP; cofactor Mg2+; rate law Michaelis-Menten; recombinant; pH 8, 20 °C; Vmax 1.867e-07 ± 5e-09 M s^-1, concentration(Protein histidine) 1e-05 M, concentration(Mg2+) 0.005 M, concentration(ATP) 0 to 0.001 M, Km(ATP) 2.38e-05 ± 4.1e-06 M, kcat 0.01833 s^-1, kcat/Km(ATP) 800 M^-1 s^-1
  Protein histidine + ATP => Protein N-phosphohistidine + Protein N-phosphohistidine + ADP; cofactor Mg2+; rate law Michaelis-Menten; recombinant; pH 8, 20 °C; concentration(ATP) 0 to 0.001 M, kcat 0.01667 s^-1, Vmax 1.6e-07 ± 1.667e-09 M s^-1, Km(ATP) 2.3e-05 ± 1.3e-06 M, concentration(Protein histidine) 1e-05 M, concentration(Mg2+) 0.005 M, kcat/Km(ATP) 700 M^-1 s^-1
  Protein histidine + ATP => ADP + Protein N-phosphohistidine + Protein N-phosphohistidine; cofactor Mg2+; rate law Michaelis-Menten; recombinant; pH 8, 20 °C; concentration(Mg2+) 0.005 M, kcat/Km(ATP) 50 M^-1 s^-1, kcat 0.01667 s^-1, Vmax 1.733e-07 ± 5e-09 M s^-1, concentration(Protein histidine) 1e-05 M, Km(ATP) 0.000357 ± 2.8e-05 M, concentration(ATP) 0 to 0.001 M
  Protein histidine + ATP => Protein N-phosphohistidine + ADP + Protein N-phosphohistidine; cofactor Mg2+; rate law Michaelis-Menten; recombinant; pH 8, 20 °C; concentration(Protein histidine) 1e-05 M, Km(ATP) 7.8e-05 ± 4.7e-06 M, concentration(Mg2+) 0.005 M, Vmax 7e-08 ± 3.333e-09 M s^-1, kcat/Km(ATP) 90 M^-1 s^-1, concentration(ATP) 0 to 0.001 M, kcat 0.006667 s^-1
  ATP + Protein histidine => Protein N-phosphohistidine + ADP + Protein N-phosphohistidine; rate law Michaelis-Menten; recombinant; pH 8, 20 °C; concentration(ATP) 0 to 0.001 M, kcat 0.002667 s^-1, Km(ATP) 0.000152 ± 1.06e-05 M, Vmax 3e-08 ± 3.333e-09 M s^-1, concentration(Protein histidine) 1e-05 M, kcat/Km(ATP) 20 M^-1 s^-1
  ATP + Protein histidine => Protein N-phosphohistidine + ADP + Protein N-phosphohistidine; rate law Michaelis-Menten; recombinant; pH 8, 20 °C; concentration(Protein histidine) 1e-05 M, kcat/Km(ATP) 60 M^-1 s^-1, kcat 0.003333 s^-1, Vmax 3.667e-08 ± 1.667e-09 M s^-1, concentration(ATP) 5e-06 to 0.001 M, Km(ATP) 5.59e-05 ± 4.1e-06 M
Escherichia coli: histidine kinase (EC 2.7.13.3), phoQ (P23837). Source: Structural and mutational analysis of the PhoQ histidine kinase catalytic domain. Insight into the reaction mechanism (PMID 11493605).
  Protein histidine + ATP => ADP + Protein N-phosphohistidine; rate law Michaelis-Menten; recombinant; 22 °C; concentration(Protein histidine) 1e-06 to 2e-06 M, kcat 2.833e-05 ± 1.35e-05 mol s^-1 mol^-1, concentration(ATP) 2.5e-05 to 0.0004 M, Km(ATP) 2.093e-05 ± 1.311e-05 M, kcat/Km(ATP) 1.365 M^-1 s^-1, concentration(unknown compound) 1e-06 to 2e-06 M
  ATP + Protein histidine => ADP + Protein N-phosphohistidine
  Protein histidine + ATP => ADP + Protein N-phosphohistidine
  Protein histidine + ATP => Protein N-phosphohistidine + ADP
Mycobacterium tuberculosis: histidine kinase (EC 2.7.13.3), Rv0600c (O07778). Source: Probing the nucleotide binding and phosphorylation by the histidine kinase of a novel three-protein two-component system from Mycobacterium tuberculosis (PMID 17434492).
  ATP + Protein histidine => Protein N-phosphohistidine + ADP; rate law Michaelis-Menten; recombinant; pH 7.5; concentration(ATP) 0 to 0.01 M, concentration(unknown compound) 2e-06 M, Km(ATP) 0.00575 ± 0.003 M
Mycobacterium tuberculosis: histidine kinase (EC 2.7.13.3), tcrY (O69729). Source: Interaction analysis of TcrX/Y two component system from Mycobacterium tuberculosis (PMID 19962420).
  ATP + Protein histidine => ADP + Protein N-phosphohistidine; cofactor Mg2+; rate law Michaelis-Menten; recombinant; pH 7.5; concentration(Protein histidine) 3e-06 M, concentration(Mg2+) 0.004 M, concentration(ATP) 0 to 0.017 M, Km(ATP) 0.01 M